Thiamine diphosphate biosynthesis in Moorella thermoacetica (strain ATCC 39073 / JCM 9320)

Class: Cofactor biosynthesis

Member: Phosphomethylpyrimidine synthase, gene thiC (Moth_1401), UniProt Q2RIM5, EC 4.1.99.17
  5-amino-1-(5-phospho-beta-D-ribosyl)imidazole + S-adenosyl-L-methionine = 4-amino-2-methyl-5-(phosphooxymethyl)pyrimidine + CO + 5'-deoxyadenosine + formate + L-methionine + 3 H(+) [RHEA:24840]
  Cofactors: [4Fe-4S] cluster
  Evidence for the pathway: by sequence model
Member: Thiazole synthase, gene thiG (Moth_1663), UniProt Q2RHX4, EC 2.8.1.10
  [ThiS sulfur-carrier protein]-C-terminal-Gly-aminoethanethioate + 2-iminoacetate + 1-deoxy-D-xylulose 5-phosphate = [ThiS sulfur-carrier protein]-C-terminal Gly-Gly + 2-[(2R,5Z)-2-carboxy-4-methylthiazol-5(2H)-ylidene]ethyl phosphate + 2 H2O + H(+) [RHEA:26297]
  Location: Cytoplasm
  Evidence for the pathway: by sequence model
Member: Probable tRNA sulfurtransferase, gene thiI (Moth_0198), UniProt Q2RM06, EC 2.8.1.4
  [ThiI sulfur-carrier protein]-S-sulfanyl-L-cysteine + a uridine in tRNA + 2 reduced [2Fe-2S]-[ferredoxin] + ATP + H(+) = [ThiI sulfur-carrier protein]-L-cysteine + a 4-thiouridine in tRNA + 2 oxidized [2Fe-2S]-[ferredoxin] + AMP + diphosphate [RHEA:24176]
  [ThiS sulfur-carrier protein]-C-terminal Gly-Gly-AMP + S-sulfanyl-L-cysteinyl-[cysteine desulfurase] + AH2 = [ThiS sulfur-carrier protein]-C-terminal-Gly-aminoethanethioate + L-cysteinyl-[cysteine desulfurase] + A + AMP + 2 H(+) [RHEA:43340]
  Location: Cytoplasm
  Evidence for the pathway: by sequence model

Sub-pathway: 4-methyl-5-(2-phosphoethyl)-thiazole from 5-(2-hydroxyethyl)-4-methylthiazole
Step 1 of 1: Hydroxyethylthiazole kinase, gene thiM (Moth_2017), UniProt Q2RGX6, EC 2.7.1.50
  5-(2-hydroxyethyl)-4-methylthiazole + ATP = 4-methyl-5-(2-phosphooxyethyl)-thiazole + ADP + H(+) [RHEA:24212]
  Cofactors: Mg(2+)
  Function: Catalyzes the phosphorylation of the hydroxyl group of 4-methyl-5-beta-hydroxyethylthiazole (THZ).
  Evidence for the pathway: by sequence model

Sub-pathway: thiamine phosphate from 4-amino-2-methyl-5-diphosphomethylpyrimidine and 4-methyl-5-(2-phosphoethyl)-thiazole
Step 1 of 1: Thiamine-phosphate synthase, gene thiE (Moth_2162), UniProt Q2RGI8, EC 2.5.1.3
  2-[(2R,5Z)-2-carboxy-4-methylthiazol-5(2H)-ylidene]ethyl phosphate + 4-amino-2-methyl-5-(diphosphooxymethyl)pyrimidine + 2 H(+) = thiamine phosphate + CO2 + diphosphate [RHEA:47844]
  2-(2-carboxy-4-methylthiazol-5-yl)ethyl phosphate + 4-amino-2-methyl-5-(diphosphooxymethyl)pyrimidine + 2 H(+) = thiamine phosphate + CO2 + diphosphate [RHEA:47848]
  4-methyl-5-(2-phosphooxyethyl)-thiazole + 4-amino-2-methyl-5-(diphosphooxymethyl)pyrimidine + H(+) = thiamine phosphate + diphosphate [RHEA:22328]
  Cofactors: Mg(2+)
  Evidence for the pathway: by sequence model
